MNXR152687: reaction in the MetaNetX namespace

Reaction: NADH (MNXM10) + (2Z,4E)-5-hydroxypenta-2,4-diene-1,2,5-tricarboxylic acid (MNXM727083) = 2-hydroxy-5-carboxymethylmuconate semialdehyde (MNXM1107919) + H(+) (MNXM1) + NAD(+) (MNXM8) + H2O (WATER)
Mass and charge balanced.
Compounds:
- NADH (MNXM10; chebi:57945), C21H27N7O14P2, charge -2, SMILES NC(=O)C1=CN([C@@H]2O[C@H](COP(=O)([O-])OP(=O)([O-])OC[C@H]3O[C@@H](N4C=NC5=C4N=CN=C5N)[C@H](O)[C@@H]3O)[C@@H](O)[C@H]2O)C=CC1
- (2Z,4E)-5-hydroxypenta-2,4-diene-1,2,5-tricarboxylic acid (MNXM727083; chebi:2040), C8H8O7, charge 0, SMILES O=C(O)C/C(=C/C=C(/O)C(=O)O)C(=O)O
- 2-hydroxy-5-carboxymethylmuconate semialdehyde (MNXM1107919; chebi:58030), C8H6O6, charge -2, SMILES O=C/C(=C\C=C(/O)C(=O)[O-])CC(=O)[O-]
- H(+) (MNXM1; mnx:PROTON), H, charge 1, SMILES [H+]
- NAD(+) (MNXM8; chebi:57540), C21H26N7O14P2, charge -1, SMILES NC(=O)C1=CC=C[N+]([C@@H]2O[C@H](COP(=O)([O-])OP(=O)([O-])OC[C@H]3O[C@@H](N4C=NC5=C4N=CN=C5N)[C@H](O)[C@@H]3O)[C@@H](O)[C@H]2O)=C1
- H2O (WATER; mnx:WATER), H2O, charge 0, SMILES [H]O[H]
EC numbers: 1.2.1

The same reaction in each source database:
- SABIO-RK 4105: NAD+ + H2O + 2-Hydroxy-5-carboxymethylmuconate semialdehyde = NADH + H+ + 5-Carboxymethyl-2-hydroxymuconate
- VMH 4C2HM6SADH: Water + Nicotinamide adenine dinucleotide + 5-Carboxymethyl-2-hydroxymuconate semialdehyde => 2 h + Nicotinamide adenine dinucleotide - reduced + 5-Carboxymethyl-2-hydroxymuconate
